Pathway figure: Top two networks (A and B) identified by Ingenuity Pathway Analysis as overrepresented within the list of 245 genes (P < 0.005) dysregulated in human IAPP transgenic (HIP) vs
Paper: PMC6293255
Candidate Homo sapiens genes, from OCR of the figure and alias matching: LUM, SERPINB2, RAMP3, ESR1, FOS, PLAUR, CERS4, PPARG, CCL2, TP63, ATF3, GABBR1, SERPINE2, NPAS2
